Organism: Escherichia coli
Category: Metabolite Pathway / Metabolic

Summary:
The synthesis of amino sugars and nucleotide sugars starts with the phosphorylation of N-Acetylmuramic acid (MurNac) through its transport from the periplasmic space to the cytoplasm. Once in the cytoplasm, MurNac and water undergo a reversible reaction through a N-acetylmuramic acid 6-phosphate etherase, producing a D-lactic acid and N-Acetyl-D-Glucosamine 6-phosphate. This latter compound can also be introduced into the cytoplasm through a phosphorylating PTS permase in the inner membrane that allows for the transport of N-Acetyl-D-glucosamine from the periplasmic space. N-Acetyl-D-Glucosamine 6-phosphate can also be obtained from chitin dependent reactions. Chitin is hydrated through a bifunctional chitinase to produce chitobiose. This in turn gets hydrated by a beta-hexosaminidase to produce N-acetyl-D-glucosamine. The latter undergoes an atp dependent phosphorylation leading to the production of N-Acetyl-D-Glucosamine 6-phosphate. N-Acetyl-D-Glucosamine 6-phosphate is then be deacetylated in order to produce Glucosamine 6-phosphate through a N-acetylglucosamine-6-phosphate deacetylase. This compound can either be isomerized or deaminated into Beta-D-fructofuranose 6-phosphate through a glucosamine-fructose-6-phosphate aminotransferase and a glucosamine-6-phosphate deaminase respectively. Glucosamine 6-phosphate undergoes a reversible reaction to glucosamine 1 phosphate through a phosphoglucosamine mutase. This compound is then acetylated through a bifunctional protein glmU to produce a N-Acetyl glucosamine 1-phosphate. N-Acetyl glucosamine 1-phosphate enters the nucleotide sugar synthesis by reacting with UTP and hydrogen ion through a bifunctional protein glmU releasing pyrophosphate and a Uridine diphosphate-N-acetylglucosamine.This compound can either be isomerized into a UDP-N-acetyl-D-mannosamine or undergo a reaction with phosphoenolpyruvic acid through UDP-N-acetylglucosamine 1-carboxyvinyltransferase releasing a phosphate and a UDP-N-Acetyl-alpha-D-glucosamine-enolpyruvate. UDP-N-acetyl-D-mannosamine undergoes a NAD dependent dehydrogenation through a UDP-N-acetyl-D-mannosamine dehydrogenase, releasing NADH, a hydrogen ion and a UDP-N-Acetyl-alpha-D-mannosaminuronate, This compound is then used in the production of enterobacterial common antigens. UDP-N-Acetyl-alpha-D-glucosamine-enolpyruvate is reduced through a NADPH dependent UDP-N-acetylenolpyruvoylglucosamine reductase, releasing a NADP and a UDP-N-acetyl-alpha-D-muramate. This compound is involved in the D-glutamine and D-glutamate metabolism.

Proteins:
GDP-mannose 4,6-dehydratase (gmd, P0AC88); Glucose-specific phosphotransferase enzyme IIA component (crr, P69783); PTS system mannose-specific EIIAB component (manX, P69797); Probable bifunctional chitinase/lysozyme (chiA, P13656); PTS system glucose-specific EIICB component (ptsG, P69786); Phosphocarrier protein HPr (ptsH, P0AA04); N-acetylglucosamine-6-phosphate deacetylase (nagA, P0AF18); Glucosamine-6-phosphate deaminase (nagB, P0A759); Mannose permease IID component (manZ, P69805); Mannose permease IIC component (manY, P69801); PTS system N-acetylglucosamine-specific EIICBA component (nagE, P09323); Galactose-1-phosphate uridylyltransferase (galT, P09148); Mannose-6-phosphate isomerase (manA, P00946); Beta-hexosaminidase (nagZ, P75949); N-acetyl-D-glucosamine kinase (nagK, P75959); Phosphoglucomutase-1 (PGM1, P36871); N-acetylmuramic acid 6-phosphate etherase (murQ, P76535); GDP-L-fucose synthase (fcl, P32055); Glucose-1-phosphate adenylyltransferase (glgC, P0A6V1); PTS system N-acetylmuramic acid-specific EIIBC component (murP, P77272); Phosphomannomutase (cpsG, P24175); Mannose-1-phosphate guanylyltransferase (cpsB, P24174)

Metabolites:
ADP-glucose; Acetic acid; Adenosine diphosphate; Adenosine triphosphate; Ammonium; Chitin; Chitobiose; D-Lactic acid; GDP-4-Dehydro-6-L-deoxygalactose; GDP-4-dehydro-6-deoxy-α-D-mannose; GDP-β-L-fucose; Galactose 1-phosphate; Glucosamine 6-phosphate; Glucose 6-phosphate; Guanosine diphosphate mannose; Guanosine triphosphate; Hydrogen Ion; MurNAc; MurNAc-6-P; N-Acetyl-D-Glucosamine 6-Phosphate; N-Acetyl-D-glucosamine; NADP; NADPH; Pyrophosphate; UDP-galactose; Uridine diphosphate glucose; Water; α-D-Glucose; α-D-Glucose 1-phosphate; α-D-Mannose 1-phosphate; α-D-Mannose 6-phosphate; α-D-glucose-1-phosphate; α-D-mannose; β-D-fructofuranose 6-phosphate

Reactions:
1. Chitin + Water => N-Acetyl-D-glucosamine + Chitin; catalysed by Probable bifunctional chitinase/lysozyme (chiA); in Cytosol
2. Chitin + Water => Chitin + Chitobiose; catalysed by Probable bifunctional chitinase/lysozyme (chiA); EC 3.2.1.14; in Cytosol
3. Chitobiose + Water => 2 N-Acetyl-D-glucosamine; catalysed by Beta-hexosaminidase (nagZ); EC 3.2.1.52; in Cytosol
4. N-Acetyl-D-glucosamine + Adenosine triphosphate => N-Acetyl-D-Glucosamine 6-Phosphate + Adenosine diphosphate + Hydrogen Ion; catalysed by N-acetyl-D-glucosamine kinase (nagK); EC 2.7.1.59; in Cytosol
5. N-Acetyl-D-Glucosamine 6-Phosphate + Water => Acetic acid + Glucosamine 6-phosphate; catalysed by N-acetylglucosamine-6-phosphate deacetylase (nagA); EC 3.5.1.25; in Cytosol
6. Glucosamine 6-phosphate + Water => Ammonium + β-D-fructofuranose 6-phosphate; catalysed by glucosamine-6-phosphate deaminase (nagB); EC 3.5.99.6; in Cytosol
7. N-Acetyl-D-glucosamine [Periplasmic Space] + HPr - phosphorylated [Cytosol] => N-Acetyl-D-Glucosamine 6-Phosphate [Cytosol] + HPr [Cytosol]; catalysed by N-acetylglucosamine PTS permease (nagE) in Inner Membrane; EC 2.7.1.69
8. α-D-mannose [Periplasmic Space] + HPr - phosphorylated [Cytosol] => α-D-Mannose 6-phosphate [Cytosol] + HPr [Cytosol]; catalysed by mannose PTS permease (manY, manZ, manX) in Inner Membrane
9. α-D-Glucose [Extracellular Space] + HPr - phosphorylated [Cytosol] => HPr [Cytosol]; catalysed by glucose PTS permease (ptsG, crr) in Inner Membrane
10. HPr - phosphorylated [Cytosol] + MurNAc [Periplasmic Space] => HPr [Cytosol] + MurNAc-6-P [Cytosol]; catalysed by N-acetylmuramic acid PTS permease (murP, crr) in Inner Membrane; EC 2.7.1.-
11. MurNAc-6-P + Water => D-Lactic acid + N-Acetyl-D-Glucosamine 6-Phosphate; catalysed by N-acetylmuramic acid 6-phosphate etherase (murQ); in Cytoplasm
12. α-D-Mannose 6-phosphate <=> α-D-Mannose 1-phosphate; catalysed by Phosphomannomutase (cpsG); EC 5.4.2.8
13. Hydrogen Ion + α-D-Mannose 1-phosphate + Guanosine triphosphate => Guanosine diphosphate mannose + Pyrophosphate; catalysed by Mannose-1-phosphate guanylyltransferase (cpsB)
14. Guanosine diphosphate mannose => Water + GDP-4-dehydro-6-deoxy-α-D-mannose; catalysed by GDP-mannose 4,6-dehydratase (gmd)
15. Hydrogen Ion + GDP-4-dehydro-6-deoxy-α-D-mannose + NADPH => NADP + GDP-β-L-fucose; catalysed by GDP-L-fucose synthase (fcl)
16. Guanosine diphosphate mannose => GDP-4-Dehydro-6-L-deoxygalactose; catalysed by GDP-mannose 4,6-dehydratase (gmd)
17. α-D-Mannose 6-phosphate <=> β-D-fructofuranose 6-phosphate; catalysed by Mannose-6-phosphate isomerase (manA); EC 5.3.1.8
18. α-D-glucose-1-phosphate + UDP-galactose => Uridine diphosphate glucose + Galactose 1-phosphate; catalysed by galactose-1-phosphate uridylyltransferase (galT)
19. α-D-glucose-1-phosphate + Adenosine triphosphate => ADP-glucose + Pyrophosphate; catalysed by glucose-1-phosphate adenylyltransferase (glgC); EC 2.7.7.27; in Cytosol
20. Glucose 6-phosphate => α-D-Glucose 1-phosphate; catalysed by Phosphoglucomutase-1 (PGM1); EC 5.4.2.2; in Cytosol

Linked pathways:
Starch and Sucrose Metabolism (SMP0000958) via ADP-glucose

References:
PMID 27592039, PMID 26159076, PMID 28977623, PMID 25539838, PMID 779771, PMID 9205837, PMID 9278503, PMID 16738553, PMID 9143339, PMID 16630633, PMID 2668691, PMID 3284790, PMID 8240271, PMID 2190615, PMID 15489439

Pathway: Amino Sugar and Nucleotide Sugar Metabolism II (SMP0000906, PW000887)